Letmd1 (MGI:MGI:1915864)
GO-CAM causal activity model. Organism: Mus musculus.

Annotated activities:
- Letmd1 has no recorded molecular function [GO_REF:0000015]
Other statements:
- Letmd1 (located in mitochondrion) [PMID 18614015]